Pathway: S-adenosyl-L-methionine biosynthesis
Organism: Gloeobacter violaceus (strain ATCC 29082 / PCC 7421)

Class: Amino-acid biosynthesis

Sub-pathway: S-adenosyl-L-methionine from L-methionine
Step 1 of 1: S-adenosylmethionine synthase, gene metK (gll2577), UniProt Q7NHG0, EC 2.5.1.6
  L-methionine + ATP + H2O = S-adenosyl-L-methionine + phosphate + diphosphate [RHEA:21080]
  Cofactors: Mg(2+), K(+)
  Location: Cytoplasm
  Function: Catalyzes the formation of S-adenosylmethionine (AdoMet) from methionine and ATP. The overall synthetic reaction is composed of two sequential steps, AdoMet formation and the subsequent tripolyphosphate hydrolysis which occurs prior to release of AdoMet from the enzyme.
  Evidence for the pathway: by sequence model
